Organism: Mus musculus

Receptors in cell-cell communication lists:
- Ifnar1 (Interferon alpha/beta receptor 1): listed by Baccin 2020, Cain 2020; Cytokine; secreted ligand; curators' verdict: not expressed
- Ifnar2 (Interferon alpha/beta receptor 2): listed by Baccin 2020, Cain 2020; Cytokine; secreted ligand; curators' verdict: not expressed

Ligand: Ifna16